One subsystem of Feist2007_EcMetabol_flux2 (BioModels MODEL3023641273), a genome-scale metabolic model of Escherichia coli: 9 reactions and 36 genes.

- Acetate + ATP <=> Acetyl phosphate + ADP in the cytosol. acetate kinase (EC 2.7.2.1), encoded by tdcD [b3115] or ackA [b2296] or purT [b1849].
- Acetyl CoA + Phosphate <=> Acetyl phosphate + Coenzyme A in the cytosol. phosphotransacetylase (EC 2.3.1.8), encoded by pta [b2297] or eutD [b2458].
- Acetate + ATP + Coenzyme A => Acetyl CoA + AMP + Diphosphate in the cytosol. acetyl CoA synthetase (EC 6.2.1.1), encoded by acs [b4069]. Closed in the default model.
- Acetaldehyde + Coenzyme A + Nicotinamide adenine dinucleotide <=> Acetyl CoA + H + Nicotinamide adenine dinucleotide reduced in the cytosol. acetaldehyde dehydrogenase acetylating (EC 1.2.1.10), encoded by mhpF [b0351] or adhE [b1241].
- Ethanol + Nicotinamide adenine dinucleotide <=> Acetaldehyde + H + Nicotinamide adenine dinucleotide reduced in the cytosol. alcohol dehydrogenase ethanol (EC 1.1.1.1), encoded by frmA [b0356] or adhP [b1478] or adhE [b1241].
- D Lactate + Nicotinamide adenine dinucleotide <=> H + Nicotinamide adenine dinucleotide reduced + Pyruvate in the cytosol. D lactate dehydrogenase (EC 1.1.1.28), encoded by dld [b2133] or ldhA [b1380].
- Coenzyme A + Pyruvate => Acetyl CoA + Formate in the cytosol. pyruvate formate lyase (EC 2.3.1.54), encoded by ((pflA [b0902] and pflB [b0903]) and grcA [b2579]) or (pflA [b0902] and pflB [b0903]) or (pflA [b0902] and tdcE [b3114]) or (pflD [b3951] and pflC [b3952]). Closed in the default model.
- Formate + H => CO2 + H2 in the cytosol. Formate hydrogen lyase, encoded by (fdhF [b4079] and (hyfA [b2481] and hyfB [b2482] and hyfC [b2483] and hyfD [b2484] and hyfE [b2485] and hyfF [b2486] and hyfG [b2487] and hyfH [b2488] and hyfI [b2489] and hyfJ [b2490])) or (fdhF [b4079] and (hycG [b2719] and hycF [b2720] and hycE [b2721] and hycD [b2722] and hycC [b2723] and hycB [b2724])).
- H + Oxaloacetate => CO2 + Pyruvate in the cytosol. oxaloacetate decarboxylase (EC 4.1.1.3), encoded by eda [b1850].

Genes: mhpF, adhE, tdcD, ackA, purT, acs, frmA, adhP, fdhF, hyfA, hyfB, hyfC, hyfD, hyfE, hyfF, hyfG, hyfH, hyfI, hyfJ, hycG, hycF, hycE, hycD, hycC, hycB, dld, ldhA, eda, pflA, pflB, grcA, tdcE, pflD, pflC, pta, eutD

Subsystem: Pyruvate Metabolism